Pathway: biotin biosynthesis
Organism: Maridesulfovibrio salexigens (strain ATCC 14822 / DSM 2638 / NCIMB 8403 / VKM B-1763) (Desulfovibrio salexigens)

Class: Cofactor biosynthesis

Sub-pathway: biotin from 7,8-diaminononanoate
Step 2 of 2: Biotin synthase, gene bioB (Desal_2977), UniProt C6C0T2, EC 2.8.1.6
  (4R,5S)-dethiobiotin + (sulfur carrier)-SH + 2 reduced [2Fe-2S]-[ferredoxin] + 2 S-adenosyl-L-methionine = (sulfur carrier)-H + biotin + 2 5'-deoxyadenosine + 2 L-methionine + 2 oxidized [2Fe-2S]-[ferredoxin] [RHEA:22060]
  Cofactors: [4Fe-4S] cluster, [2Fe-2S] cluster
  Evidence for the pathway: by sequence model
